Targeting the Bcl-2 Family for Cancer Therapy
Targeting the Bcl-2 Family for Cancer Therapy. Shibu Thomas, et al. Expert Opin Ther Targets. ;17(1):61-75. PMC3955095, F2

Chemotherapy, radiation and other insults can initiate apoptosis through the mitochondrial intrinsic pathway. Pro-apoptotic proteins (BAD, BIM, BID) are activated and upon its activation mitochondria release cytochrome c into the cytosol. Cytochrome c binds with apoptotic protease activating factor-1 (APAF1) to activate initiator caspase-9 subsequently leading to apoptosis.

Automatic matches of the figure's words to Homo sapiens gene names (unchecked): BAD, BID, BAX, DIABLO
